MNXR204865: reaction in the MetaNetX namespace

Reaction: UDP (MNXM1102128) + keratan sulfate II biosynthesis, precursor 7 (MNXM1560655) + H(+) (MNXM1) = UDP-alpha-D-galactose (MNXM1104754) + keratan sulfate II biosynthesis, precursor 6 (MNXM1560654)
Mass and charge balanced.
Compounds:
- UDP (MNXM1102128; chebi:58223), C9H11N2O12P2, charge -3, SMILES O=C1C=CN([C@@H]2O[C@H](COP(=O)([O-])OP(=O)([O-])[O-])[C@@H](O)[C@H]2O)C(=O)N1
- keratan sulfate II biosynthesis, precursor 7 (MNXM1560655; vmhM:ksii_core4_pre7), C72H112N7O54S, charge -7, SMILES CC([O-])=NC1C(O)C[C@@](O[C@@H]2[C@H](O)[C@@H](O)[C@@H](O[C@@H]3[C@@H](O)[C@H](N=C(C)[O-])[C@H](O[C@@H]4[C@@H](O)[C@H](N=C(C)[O-])[C@H](O[C@@H]5[C@H](O)[C@@H](N=C(C)[O-])C(OC[C@H](N)C(=O)[O-])O[C@@H]5CO)O[C@H]4CO)O[C@H]3CO)O[C@@H]2CO)(C(=O)O)OC1C(O[C@@H]1O[C@@H](CO)[C@H](O[C@H]2O[C@H](CO)[C@H](O[C@@H]3O[C@@H](CO)[C@H](OS(=O)(=O)O[C@H]4O[C@H](CO)[C@H](O)[C@H](O)[C@H]4O)[C@@H](O)[C@@H]3N=C(C)[O-])[C@H](O)[C@H]2O)[C@@H](O)[C@@H]1N=C(C)[O-])C(O)CO
- H(+) (MNXM1; mnx:PROTON), H, charge 1, SMILES [H+]
- UDP-alpha-D-galactose (MNXM1104754; chebi:66914), C15H22N2O17P2, charge -2, SMILES O=C1C=CN([C@@H]2O[C@H](COP(=O)([O-])OP(=O)([O-])O[C@H]3O[C@H](CO)[C@H](O)[C@H](O)[C@H]3O)[C@@H](O)[C@H]2O)C(=O)N1
- keratan sulfate II biosynthesis, precursor 6 (MNXM1560654; vmhM:ksii_core4_pre6), C66H102N7O49S, charge -7, SMILES CC([O-])=NC1C(O)C[C@@](O[C@@H]2[C@H](O)[C@@H](O)[C@@H](O[C@@H]3[C@@H](O)[C@H](N=C(C)[O-])[C@H](O[C@@H]4[C@@H](O)[C@H](N=C(C)[O-])[C@H](O[C@@H]5[C@H](O)[C@@H](N=C(C)[O-])C(OC[C@H](N)C(=O)[O-])O[C@@H]5CO)O[C@H]4CO)O[C@H]3CO)O[C@@H]2CO)(C(=O)O)OC1C(O[C@@H]1O[C@@H](CO)[C@H](O[C@H]2O[C@H](CO)[C@H](O[C@@H]3O[C@@H](CO)[C@H](OS(=O)(=O)O)[C@@H](O)[C@@H]3N=C(C)[O-])[C@H](O)[C@H]2O)[C@@H](O)[C@@H]1N=C(C)[O-])C(O)CO

The same reaction in each source database:
- VMH G14T20g: UDP-D-galactose(2-) + keratan sulfate II biosynthesis, precursor 6 => h + UDP + keratan sulfate II biosynthesis, precursor 7
